7',9'-cis-lycopene (cpd23378) in ModelSEED biochemistry

formula C40H56, charge 0, mass 536.0; SMILES CC(C)=CCC/C(C)=C/C=C\C(C)=C/C=C/C(C)=C/C=C/C=C(C)/C=C/C=C(C)/C=C/C=C(\C)CCC=C(C)C; InChIKey OAIJSZIZWZSQBC-HBJBWGLZSA-N

MetaCyc CPD-12371

Formed in:
- O2 + 9'-cis-neurosporene + Donor-H2 <=> 2 H2O + Acceptor + 7',9'-cis-lycopene (rxn21784, EC 1.3.5.6)
Consumed in:
- 7',9'-cis-lycopene <=> Lycopene (rxn21785, EC 5.2.1.-)